Tetradecanoylphorbol Acetate (part 3 of 18)
Homo sapiens, Comparative Toxicogenomics Database, MeSH D013755

- shogaol analog inhibits the reaction [Tetradecanoylphorbol Acetate results in increased phosphorylation of and results in increased expression of CHUK protein] (PMID 23899529)
- Tetradecanoylphorbol Acetate results in increased phosphorylation of and results in increased expression of CHUK protein (PMID 23899529)
- Zinc inhibits the reaction [Tetradecanoylphorbol Acetate results in increased expression of CHUK protein] (PMID 21035309)
- pyrrolidine dithiocarbamic acid inhibits the reaction [[Tetradecanoylphorbol Acetate co-treated with Ionomycin] results in decreased expression of CLN3 mRNA] (PMID 15477007)
- [Tetradecanoylphorbol Acetate co-treated with Ionomycin] results in decreased expression of CLN3 mRNA (PMID 15477007)
- [Zinc co-treated with Tetradecanoylphorbol Acetate] affects the expression of CMAHP mRNA (PMID 16979875)
- [Zinc co-treated with Tetradecanoylphorbol Acetate] affects the expression of CMKLR1 mRNA (PMID 16979875)
- [Zinc co-treated with Tetradecanoylphorbol Acetate] affects the expression of CNTN6 mRNA (PMID 16979875)
- [Tetradecanoylphorbol Acetate co-treated with Arsenic Trioxide] results in increased expression of COL1A2 mRNA (PMID 18922899)
- [Zinc co-treated with Tetradecanoylphorbol Acetate] affects the expression of COL1A2 mRNA (PMID 16979875)
- pyrrolidine dithiocarbamic acid inhibits the reaction [[Tetradecanoylphorbol Acetate co-treated with Ionomycin] results in decreased expression of COL6A1 mRNA] (PMID 15477007)
- [Tetradecanoylphorbol Acetate co-treated with Ionomycin] results in decreased expression of COL6A1 mRNA (PMID 15477007)
- [bathocuproine sulfonate co-treated with pyrrolidine dithiocarbamic acid] inhibits the reaction [[Tetradecanoylphorbol Acetate co-treated with Ionomycin] results in increased expression of COMT mRNA] (PMID 15477007)
- [Tetradecanoylphorbol Acetate co-treated with Ionomycin] results in increased expression of COMT mRNA (PMID 15477007)
- CORO1B protein modified form affects the susceptibility to Tetradecanoylphorbol Acetate (PMID 16027158)
- GW 1929 inhibits the reaction [Tetradecanoylphorbol Acetate results in increased phosphorylation of CREB1 protein] (PMID 20032081)
- Rosiglitazone inhibits the reaction [Tetradecanoylphorbol Acetate results in increased phosphorylation of CREB1 protein] (PMID 20032081)
- [bathocuproine sulfonate co-treated with pyrrolidine dithiocarbamic acid] inhibits the reaction [[Tetradecanoylphorbol Acetate co-treated with Ionomycin] results in increased expression of CREM mRNA] (PMID 15477007)
- pyrrolidine dithiocarbamic acid inhibits the reaction [[Tetradecanoylphorbol Acetate co-treated with Ionomycin] results in increased expression of CREM mRNA] (PMID 15477007)
- [Tetradecanoylphorbol Acetate co-treated with Ionomycin] results in increased expression of CREM mRNA (PMID 15477007)
- [Zinc co-treated with Tetradecanoylphorbol Acetate] affects the expression of CRTAM mRNA (PMID 16979875)
- [Ionomycin co-treated with Tetradecanoylphorbol Acetate] results in increased secretion of CSF2 protein (PMID 17685462)
- [Lipopolysaccharides co-treated with Tetradecanoylphorbol Acetate] results in increased expression of CSF2 protein (PMID 17051331)
- sodium bichromate inhibits the reaction [[Ionomycin co-treated with Tetradecanoylphorbol Acetate] results in increased secretion of CSF2 protein] (PMID 17685462)
- Spironolactone inhibits the reaction [[Tetradecanoylphorbol Acetate co-treated with Lipopolysaccharides] results in increased expression of CSF2 protein] (PMID 17051331)
- Sulfasalazine inhibits the reaction [[Tetradecanoylphorbol Acetate co-treated with Lipopolysaccharides] results in increased expression of CSF2 protein] (PMID 17051331)
- [Tetradecanoylphorbol Acetate co-treated with Ionomycin] results in increased expression of CSF2 protein (PMID 17572062)
- [Zinc co-treated with Tetradecanoylphorbol Acetate] affects the expression of CSF2 mRNA (PMID 16979875)
- [Lipopolysaccharides co-treated with Tetradecanoylphorbol Acetate] results in increased expression of CSF3 mRNA (PMID 9122163)
- [Zinc co-treated with Tetradecanoylphorbol Acetate] affects the expression of CSF3 mRNA (PMID 16979875)
- pyrrolidine dithiocarbamic acid inhibits the reaction [[Tetradecanoylphorbol Acetate co-treated with Ionomycin] results in decreased expression of CTBP1 mRNA] (PMID 15477007)
- [Tetradecanoylphorbol Acetate co-treated with Ionomycin] results in decreased expression of CTBP1 mRNA (PMID 15477007)
- [bathocuproine sulfonate co-treated with pyrrolidine dithiocarbamic acid] inhibits the reaction [[Tetradecanoylphorbol Acetate co-treated with Ionomycin] results in decreased expression of CUL5 mRNA] (PMID 15477007)
- pyrrolidine dithiocarbamic acid inhibits the reaction [[Tetradecanoylphorbol Acetate co-treated with Ionomycin] results in decreased expression of CUL5 mRNA] (PMID 15477007)
- [Tetradecanoylphorbol Acetate co-treated with Ionomycin] results in decreased expression of CUL5 mRNA (PMID 15477007)
- [Lipopolysaccharides co-treated with Tetradecanoylphorbol Acetate] results in increased expression of CXCL1 mRNA (PMID 9122163)
- bisindolylmaleimide I inhibits the reaction [Tetradecanoylphorbol Acetate inhibits the reaction [benz(a)anthracene results in increased expression of CXCL12 mRNA]] (PMID 22643241)
- Tetradecanoylphorbol Acetate inhibits the reaction [benz(a)anthracene results in increased expression of CXCL12 mRNA] (PMID 22643241)
- [Zinc co-treated with Tetradecanoylphorbol Acetate] affects the expression of CXCL5 mRNA (PMID 16979875)
- [Zinc co-treated with Tetradecanoylphorbol Acetate] affects the expression of CXCL6 mRNA (PMID 16979875)
- 1,3-dimethylthiourea inhibits the reaction [Tetradecanoylphorbol Acetate results in increased expression of CXCL8 mRNA] (PMID 16091123)
- 1,3-dimethylthiourea inhibits the reaction [Tetradecanoylphorbol Acetate results in increased expression of CXCL8 protein] (PMID 16091123)
- 1-Butanol inhibits the reaction [Tetradecanoylphorbol Acetate results in increased expression of CXCL8 mRNA] (PMID 12039947)
- 2-(2-amino-3-methoxyphenyl)-4H-1-benzopyran-4-one inhibits the reaction [Tetradecanoylphorbol Acetate results in increased secretion of CXCL8 protein] (PMID 25540590)
- 3,3',4,5'-tetrahydroxystilbene inhibits the reaction [[Tetradecanoylphorbol Acetate co-treated with Calcimycin] results in increased expression of CXCL8 mRNA] (PMID 23426871)
- 3,3',4,5'-tetrahydroxystilbene inhibits the reaction [[Tetradecanoylphorbol Acetate co-treated with Calcimycin] results in increased secretion of CXCL8 protein] (PMID 23426871)
- 3-(4-methylphenylsulfonyl)-2-propenenitrile inhibits the reaction [Tetradecanoylphorbol Acetate results in increased secretion of CXCL8 protein] (PMID 17366569)
- 4-(4-fluorophenyl)-2-(4-hydroxyphenyl)-5-(4-pyridyl)imidazole inhibits the reaction [[Graphite analog co-treated with Tetradecanoylphorbol Acetate] results in increased expression of CXCL8 protein] (PMID 25446327)
- 5,3'-dihydroxy-3,6,7,8,4'-pentamethoxyflavone inhibits the reaction [Tetradecanoylphorbol Acetate results in increased expression of CXCL8 mRNA] (PMID 20438634)
- alpha-Tocopherol inhibits the reaction [Tetradecanoylphorbol Acetate results in increased secretion of CXCL8 protein] (PMID 19135038)
- Benzofurans analog inhibits the reaction [Tetradecanoylphorbol Acetate results in increased expression of and results in increased secretion of CXCL8 protein] (PMID 30696844)
- Benzofurans analog inhibits the reaction [Tetradecanoylphorbol Acetate results in increased expression of CXCL8 mRNA] (PMID 30696844)
- beta Carotene promotes the reaction [Tetradecanoylphorbol Acetate results in increased secretion of CXCL8 protein] (PMID 19135038)
- [Calcimycin co-treated with Tetradecanoylphorbol Acetate] results in increased expression of CXCL8 mRNA (PMID 15286717)
- [Calcimycin co-treated with Tetradecanoylphorbol Acetate] results in increased expression of CXCL8 protein (PMID 15286717)
- Clenbuterol inhibits the reaction [Tetradecanoylphorbol Acetate results in increased expression of CXCL8 protein] (PMID 15502056)
- Curcumin inhibits the reaction [Tetradecanoylphorbol Acetate results in increased secretion of CXCL8 protein] (PMID 25540590)
- Cycloheximide inhibits the reaction [Tetradecanoylphorbol Acetate inhibits the reaction [Zinc deficiency results in decreased expression of CXCL8 protein]] (PMID 12812920)
- Cycloheximide inhibits the reaction [Tetradecanoylphorbol Acetate results in increased expression of CXCL8 protein] (PMID 12812920)
- Dactinomycin inhibits the reaction [Tetradecanoylphorbol Acetate inhibits the reaction [Zinc deficiency results in decreased expression of CXCL8 protein]] (PMID 12812920)
- Dexamethasone inhibits the reaction [Tetradecanoylphorbol Acetate results in increased expression of and results in increased secretion of CXCL8 protein] (PMID 12765200)
- Dexamethasone inhibits the reaction [Tetradecanoylphorbol Acetate results in increased expression of CXCL8 mRNA] (PMID 12765200, 20858459, 30696844)
- Dobutamine inhibits the reaction [Tetradecanoylphorbol Acetate results in increased expression of CXCL8 protein] (PMID 15502056)
- Doxycycline inhibits the reaction [[Tetradecanoylphorbol Acetate co-treated with Calcimycin] results in increased secretion of CXCL8 protein] (PMID 16134060)
- eriodictyol inhibits the reaction [Tetradecanoylphorbol Acetate results in increased expression of CXCL8 mRNA] (PMID 20438634)
- Estrogens, Conjugated (USP) inhibits the reaction [Tetradecanoylphorbol Acetate results in increased expression of CXCL8 mRNA] (PMID 31217279)
- fisetin inhibits the reaction [[Tetradecanoylphorbol Acetate co-treated with Calcimycin] results in increased expression of CXCL8 mRNA] (PMID 18958421)
- fisetin inhibits the reaction [[Tetradecanoylphorbol Acetate co-treated with Calcimycin] results in increased secretion of CXCL8 protein] (PMID 18958421)
- Fulvestrant inhibits the reaction [Estrogens, Conjugated (USP) inhibits the reaction [Tetradecanoylphorbol Acetate results in increased expression of CXCL8 mRNA]] (PMID 31217279)
- galangin inhibits the reaction [[Tetradecanoylphorbol Acetate co-treated with Calcimycin] results in increased expression of CXCL8 mRNA] (PMID 23535185)
- [Graphite analog co-treated with Tetradecanoylphorbol Acetate] affects the expression of CXCL8 mRNA (PMID 25446327)
- [Graphite analog co-treated with Tetradecanoylphorbol Acetate] results in increased expression of CXCL8 protein (PMID 25446327)
- [Ionomycin co-treated with Tetradecanoylphorbol Acetate] results in increased secretion of CXCL8 protein (PMID 17685462, 21075198)
- IRAK1 mutant form inhibits the reaction [[Vitallium analog co-treated with Tetradecanoylphorbol Acetate] results in increased expression of CXCL8 mRNA] (PMID 23680697)
- IRAK1 mutant form inhibits the reaction [[Vitallium analog co-treated with Tetradecanoylphorbol Acetate] results in increased secretion of CXCL8 protein] (PMID 23680697)
- irosustat inhibits the reaction [Estrogens, Conjugated (USP) inhibits the reaction [Tetradecanoylphorbol Acetate results in increased expression of CXCL8 mRNA]] (PMID 31217279)
- kaempferol inhibits the reaction [Tetradecanoylphorbol Acetate results in increased expression of CXCL8 mRNA] (PMID 20438634)
- [lipopolysaccharide, Escherichia coli O111 B4 co-treated with Tetradecanoylphorbol Acetate] results in increased expression of CXCL8 mRNA (PMID 23680697)
- [lipopolysaccharide, Escherichia coli O111 B4 co-treated with Tetradecanoylphorbol Acetate] results in increased secretion of CXCL8 protein (PMID 23680697)
- [Lipopolysaccharides co-treated with Tetradecanoylphorbol Acetate] results in increased expression of CXCL8 mRNA (PMID 9122163)
- Luteolin analog inhibits the reaction [Tetradecanoylphorbol Acetate results in increased expression of CXCL8 mRNA] (PMID 30133131)
- MYD88 mutant form inhibits the reaction [[Vitallium analog co-treated with Tetradecanoylphorbol Acetate] results in increased expression of CXCL8 mRNA] (PMID 23680697)
- MYD88 mutant form inhibits the reaction [[Vitallium analog co-treated with Tetradecanoylphorbol Acetate] results in increased secretion of CXCL8 protein] (PMID 23680697)
- naringenin inhibits the reaction [Tetradecanoylphorbol Acetate results in increased secretion of CXCL8 protein] (PMID 19135038)
- NFKBIA protein inhibits the reaction [Tetradecanoylphorbol Acetate results in increased expression of CXCL8 protein] (PMID 10072544)
- Plant Extracts inhibits the reaction [[Tetradecanoylphorbol Acetate co-treated with Calcimycin] results in increased expression of CXCL8 mRNA] (PMID 19118619, 19665545)
- Plant Extracts inhibits the reaction [[Tetradecanoylphorbol Acetate co-treated with Calcimycin] results in increased secretion of CXCL8 protein] (PMID 19118619, 19665545)
- Polymyxin B inhibits the reaction [[lipopolysaccharide, Escherichia coli O111 B4 co-treated with Tetradecanoylphorbol Acetate] results in increased expression of CXCL8 mRNA] (PMID 23680697)
- pyrazolanthrone inhibits the reaction [[Tetradecanoylphorbol Acetate co-treated with Calcimycin] results in increased expression of CXCL8 mRNA] (PMID 23535185)
- pyrazolanthrone inhibits the reaction [Tetradecanoylphorbol Acetate results in increased expression of CXCL8 mRNA] (PMID 30133131)
- pyrrolidine dithiocarbamic acid inhibits the reaction [[Tetradecanoylphorbol Acetate co-treated with Calcimycin] results in increased expression of CXCL8 mRNA] (PMID 23535185)
- Quercetin inhibits the reaction [[Tetradecanoylphorbol Acetate co-treated with Calcimycin] results in increased expression of CXCL8 mRNA] (PMID 17588137, 18958421)
- Quercetin inhibits the reaction [[Tetradecanoylphorbol Acetate co-treated with Calcimycin] results in increased secretion of CXCL8 protein] (PMID 17588137, 18958421)
- Quercetin inhibits the reaction [Tetradecanoylphorbol Acetate results in increased expression of CXCL8 mRNA] (PMID 20438634)
- Quercetin inhibits the reaction [Tetradecanoylphorbol Acetate results in increased secretion of CXCL8 protein] (PMID 19135038)
- Resveratrol inhibits the reaction [[Tetradecanoylphorbol Acetate co-treated with Calcimycin] results in increased expression of and results in increased secretion of CXCL8 protein] (PMID 19416633)
- Resveratrol inhibits the reaction [[Tetradecanoylphorbol Acetate co-treated with Calcimycin] results in increased expression of CXCL8 mRNA] (PMID 19416633)
- Resveratrol inhibits the reaction [Tetradecanoylphorbol Acetate results in increased expression of and results in increased secretion of CXCL8 protein] (PMID 12765200)
- Rutin inhibits the reaction [[Tetradecanoylphorbol Acetate co-treated with Calcimycin] results in increased expression of CXCL8 mRNA] (PMID 18958421)
- Rutin inhibits the reaction [[Tetradecanoylphorbol Acetate co-treated with Calcimycin] results in increased secretion of CXCL8 protein] (PMID 18958421)
- SB 203580 inhibits the reaction [[Tetradecanoylphorbol Acetate co-treated with Calcimycin] results in increased expression of CXCL8 mRNA] (PMID 23535185)
- SB 203580 inhibits the reaction [Tetradecanoylphorbol Acetate results in increased expression of CXCL8 mRNA] (PMID 16091123)
- scoparone inhibits the reaction [Tetradecanoylphorbol Acetate results in increased expression of CXCL8 mRNA] (PMID 16376386)
- scoparone inhibits the reaction [Tetradecanoylphorbol Acetate results in increased secretion of CXCL8 protein] (PMID 16376386)
- [sodium arsenite co-treated with Tetradecanoylphorbol Acetate] results in increased secretion of CXCL8 protein (PMID 35001170)
- sodium bichromate inhibits the reaction [[Ionomycin co-treated with Tetradecanoylphorbol Acetate] results in increased secretion of CXCL8 protein] (PMID 17685462)
- [Soot co-treated with Tetradecanoylphorbol Acetate] results in increased secretion of CXCL8 protein (PMID 39611946)
- tetracycline CMT-3 inhibits the reaction [[Tetradecanoylphorbol Acetate co-treated with Calcimycin] results in increased secretion of CXCL8 protein] (PMID 16134060)
- [Tetradecanoylphorbol Acetate co-treated with Calcimycin] results in increased expression of and results in increased secretion of CXCL8 protein (PMID 19416633)
- [Tetradecanoylphorbol Acetate co-treated with Calcimycin] results in increased expression of CXCL8 mRNA (PMID 17588137, 18958421, 19118619)
- [Tetradecanoylphorbol Acetate co-treated with Calcimycin] results in increased secretion of CXCL8 protein (PMID 16134060, 17588137, 18958421)
- [Tetradecanoylphorbol Acetate co-treated with Dinitrochlorobenzene] results in increased expression of and results in increased secretion of CXCL8 protein (PMID 24964617)
- [Tetradecanoylphorbol Acetate co-treated with Ionomycin] results in increased expression of CXCL8 mRNA (PMID 18434080)
- [Tetradecanoylphorbol Acetate co-treated with Ionomycin] results in increased expression of CXCL8 protein (PMID 17572062)
- [Tetradecanoylphorbol Acetate co-treated with nickel sulfate] results in increased expression of and results in increased secretion of CXCL8 protein (PMID 24964617)
- [Tetradecanoylphorbol Acetate co-treated with Potassium Dichromate] results in increased expression of and results in increased secretion of CXCL8 protein (PMID 24964617)
- [Tetradecanoylphorbol Acetate co-treated with Toluene 2,4-Diisocyanate] results in increased expression of and results in increased secretion of CXCL8 protein (PMID 24964617)
- Tetradecanoylphorbol Acetate inhibits the reaction [Zinc deficiency results in decreased expression of CXCL8 protein] (PMID 12812920)
- Tetradecanoylphorbol Acetate promotes the reaction [lipopolysaccharide, E coli O55-B5 results in increased secretion of CXCL8 protein] (PMID 36416909)
- Tetradecanoylphorbol Acetate promotes the reaction [Lipopolysaccharides results in increased expression of CXCL8 mRNA] (PMID 20920494)
- Tetradecanoylphorbol Acetate promotes the reaction [Lipopolysaccharides results in increased expression of CXCL8 protein] (PMID 20920494)
- Tetradecanoylphorbol Acetate results in increased expression of and results in increased secretion of CXCL8 protein (PMID 12765200, 19416633, 21035309)
- TLR4 protein affects the reaction [[Vitallium analog co-treated with Tetradecanoylphorbol Acetate] results in increased expression of CXCL8 mRNA] (PMID 23680697)
- TLR4 protein affects the reaction [[Vitallium analog co-treated with Tetradecanoylphorbol Acetate] results in increased secretion of CXCL8 protein] (PMID 23680697)
- [Vitallium analog co-treated with Tetradecanoylphorbol Acetate] results in increased expression of CXCL8 mRNA (PMID 23680697)
- [Vitallium analog co-treated with Tetradecanoylphorbol Acetate] results in increased secretion of CXCL8 protein (PMID 23680697)
- withaferin A inhibits the reaction [Tetradecanoylphorbol Acetate results in increased expression of CXCL8 mRNA] (PMID 20438634)
- Zinc inhibits the reaction [Tetradecanoylphorbol Acetate results in increased expression of and results in increased secretion of CXCL8 protein] (PMID 21035309)
- [Ionophores co-treated with Tetradecanoylphorbol Acetate] results in decreased localization of CXCR1 protein (PMID 15265017)
- SOD2 protein promotes the reaction [Tetradecanoylphorbol Acetate results in increased expression of CXCR1 mRNA] (PMID 21045076)
- [Ionophores co-treated with Tetradecanoylphorbol Acetate] results in decreased localization of CXCR2 protein (PMID 15265017)
- Bezafibrate inhibits the reaction [Tetradecanoylphorbol Acetate results in increased expression of CYBA mRNA] (PMID 11172467)
- CYBA protein affects the reaction [Tetradecanoylphorbol Acetate results in increased expression of SOD2 protein] (PMID 21705328)
- CYBA protein promotes the reaction [Tetradecanoylphorbol Acetate results in decreased expression of GYPA protein] (PMID 20523355)
- CYBA protein promotes the reaction [Tetradecanoylphorbol Acetate results in increased expression of ITGA2B protein] (PMID 20523355)
- CYBA protein promotes the reaction [Tetradecanoylphorbol Acetate results in increased expression of ITGB3 protein] (PMID 20523355)
- CYBA protein promotes the reaction [Tetradecanoylphorbol Acetate results in increased phosphorylation of STAT5A protein] (PMID 20523355)
- Troglitazone inhibits the reaction [Tetradecanoylphorbol Acetate results in increased expression of CYBA mRNA] (PMID 11172467)
- Dexamethasone inhibits the reaction [Tetradecanoylphorbol Acetate results in increased expression of CYBB mRNA] (PMID 9794432)
- Tetradecanoylphorbol Acetate inhibits the reaction [myricetin affects the localization of CYCS protein] (PMID 15748703)
- Alitretinoin inhibits the reaction [NR5A2 protein promotes the reaction [[Colforsin co-treated with Tetradecanoylphorbol Acetate] results in increased expression of CYP19A1 mRNA]] (PMID 16357189)
- [Colforsin co-treated with Tetradecanoylphorbol Acetate] results in increased expression of CYP19A1 mRNA (PMID 16357189)
- NR5A2 protein promotes the reaction [[Colforsin co-treated with Tetradecanoylphorbol Acetate] results in increased expression of CYP19A1 mRNA] (PMID 16357189)
- CYP1A1 protein affects the susceptibility to Tetradecanoylphorbol Acetate (PMID 8242868)
- [indirubin-3'-monoxime co-treated with Tetradecanoylphorbol Acetate co-treated with Lipopolysaccharides] results in increased expression of CYP1A1 mRNA (PMID 18958680)
- [indirubin-3'-monoxime co-treated with Tetradecanoylphorbol Acetate] results in increased expression of CYP1A1 mRNA (PMID 18958680)
- [indirubin-3'-monoxime co-treated with Tetradecanoylphorbol Acetate] results in increased expression of CYP1A1 protein (PMID 18958680)
- Tetradecanoylphorbol Acetate affects the reaction [Tetrachlorodibenzodioxin results in increased activity of CYP1A1 protein] (PMID 8396892)
- Tetradecanoylphorbol Acetate affects the reaction [Tetrachlorodibenzodioxin results in increased expression of CYP1A1 mRNA] (PMID 8396892)
- Tetradecanoylphorbol Acetate inhibits the reaction [benz(a)anthracene results in increased expression of CYP1A1 mRNA] (PMID 22643241)
- Tetradecanoylphorbol Acetate inhibits the reaction [Tetrachlorodibenzodioxin promotes the reaction [CYP1A1 protein results in increased abundance of 2-Methoxyestradiol]] (PMID 9706865)
- Tetradecanoylphorbol Acetate inhibits the reaction [Tetrachlorodibenzodioxin results in increased activity of CYP1A1 protein] (PMID 9706865)
- Tetradecanoylphorbol Acetate inhibits the reaction [Tetrachlorodibenzodioxin results in increased expression of CYP1A1 mRNA] (PMID 11728381, 9706865)
- TGFB1 protein promotes the reaction [Tetradecanoylphorbol Acetate inhibits the reaction [Tetrachlorodibenzodioxin results in increased expression of CYP1A1 mRNA]] (PMID 11728381)
- Tetradecanoylphorbol Acetate promotes the reaction [FOS protein binds to CYP1A2 enhancer] (PMID 10620351)
- Tetradecanoylphorbol Acetate promotes the reaction [JUND protein binds to CYP1A2 enhancer] (PMID 10620351)
- Tetradecanoylphorbol Acetate promotes the reaction [JUN protein binds to CYP1A2 enhancer] (PMID 10620351)
- Tetradecanoylphorbol Acetate inhibits the reaction [Tetrachlorodibenzodioxin results in increased expression of CYP1B1 mRNA] (PMID 11728381)
- Tetradecanoylphorbol Acetate promotes the reaction [Tetrachlorodibenzodioxin promotes the reaction [CYP1B1 protein results in increased abundance of 4-methoxyestradiol]] (PMID 9706865)
- Tetradecanoylphorbol Acetate promotes the reaction [Tetrachlorodibenzodioxin results in increased activity of CYP1B1 protein] (PMID 9706865)
- Tetradecanoylphorbol Acetate promotes the reaction [Tetrachlorodibenzodioxin results in increased expression of CYP1B1 mRNA] (PMID 9706865)
- Tetradecanoylphorbol Acetate promotes the reaction [Calcitriol results in increased expression of CYP24A1 mRNA] (PMID 20206692)
- Cycloheximide inhibits the reaction [Tetradecanoylphorbol Acetate promotes the reaction [CYP2E1 protein results in increased oxidation of 4-nitrophenol]] (PMID 9143349)
- Tetradecanoylphorbol Acetate inhibits the reaction [Cycloheximide inhibits the reaction [CYP2E1 protein results in increased oxidation of 4-nitrophenol]] (PMID 8531136)
- Tetradecanoylphorbol Acetate promotes the reaction [CYP2E1 protein results in increased oxidation of 4-nitrophenol] (PMID 8531136, 9143349)
- Tetradecanoylphorbol Acetate promotes the reaction [CYP2E1 protein results in increased susceptibility to Ethanol] (PMID 8798623)
- [Zinc co-treated with Tetradecanoylphorbol Acetate] affects the expression of CYP7A1 mRNA (PMID 16979875)
- trichostatin A inhibits the reaction [Tetradecanoylphorbol Acetate results in decreased expression of DCT mRNA] (PMID 15892717)
- trichostatin A inhibits the reaction [Tetradecanoylphorbol Acetate results in decreased expression of DCT protein] (PMID 15892717)
- Ceftaroline inhibits the reaction [[Tetradecanoylphorbol Acetate co-treated with Tobacco Smoke Pollution] results in decreased secretion of DEFB4A protein] (PMID 28720485)
- [Tetradecanoylphorbol Acetate co-treated with Tobacco Smoke Pollution] results in decreased secretion of DEFB4A protein (PMID 28720485)
- DLK1 protein affects the susceptibility to Tetradecanoylphorbol Acetate (PMID 18575777)
- [Ionomycin co-treated with Tetradecanoylphorbol Acetate] results in increased expression of and results in increased activity of DNMT1 protein (PMID 23775084)
- Okadaic Acid promotes the reaction [[Ionomycin co-treated with Tetradecanoylphorbol Acetate] results in increased expression of and results in increased activity of DNMT1 protein] (PMID 23775084)
- PPP2CA protein affects the reaction [[Ionomycin co-treated with Tetradecanoylphorbol Acetate] results in increased expression of and results in increased activity of DNMT1 protein] (PMID 23775084)
- PPP2CB protein affects the reaction [[Ionomycin co-treated with Tetradecanoylphorbol Acetate] results in increased expression of and results in increased activity of DNMT1 protein] (PMID 23775084)
- [Tetradecanoylphorbol Acetate co-treated with Ionomycin] promotes the reaction [[FOS protein binds to JUN protein] which binds to DPYD promoter] (PMID 15705907)
- [Tetradecanoylphorbol Acetate co-treated with Ionomycin] promotes the reaction [[FOS protein binds to JUN protein] which results in increased expression of DPYD mRNA] (PMID 15705907)
- [Tetradecanoylphorbol Acetate co-treated with Ionomycin] results in increased expression of DPYD mRNA (PMID 15705907)
- [Fluticasone co-treated with Tetradecanoylphorbol Acetate] results in increased expression of DUSP1 mRNA (PMID 15860753)
- bathocuproine sulfonate inhibits the reaction [pyrrolidine dithiocarbamic acid inhibits the reaction [[Tetradecanoylphorbol Acetate co-treated with Ionomycin] results in increased expression of DUSP4 mRNA]] (PMID 15477007)
- pyrrolidine dithiocarbamic acid inhibits the reaction [[Tetradecanoylphorbol Acetate co-treated with Ionomycin] results in increased expression of DUSP4 mRNA] (PMID 15477007)
- [Tetradecanoylphorbol Acetate co-treated with Ionomycin] results in increased expression of DUSP4 mRNA (PMID 15477007)
- 2-(2-amino-3-methoxyphenyl)-4H-1-benzopyran-4-one inhibits the reaction [Tetradecanoylphorbol Acetate results in increased expression of E2F4 protein] (PMID 20479004)
- E2F4 protein promotes the reaction [PIN1 protein promotes the reaction [Tetradecanoylphorbol Acetate results in increased expression of MAP1LC3B protein]] (PMID 20479004)
- E2F4 protein promotes the reaction [Tetradecanoylphorbol Acetate results in increased expression of MAP1LC3B protein] (PMID 20479004)
- juglone inhibits the reaction [Tetradecanoylphorbol Acetate results in increased expression of E2F4 protein] (PMID 20479004)
- PIN1 protein promotes the reaction [Tetradecanoylphorbol Acetate results in increased expression of E2F4 protein] (PMID 20479004)
- Tetradecanoylphorbol Acetate results in increased localization of [SLC6A3 protein co-treated with EEA1 protein] (PMID 22683840)
- [Zinc co-treated with Tetradecanoylphorbol Acetate] affects the expression of EFNA4 mRNA (PMID 16979875)
- pterostilbene inhibits the reaction [Tetradecanoylphorbol Acetate results in increased expression of EGF protein] (PMID 19447859)
- naringenin inhibits the reaction [Tetradecanoylphorbol Acetate results in increased expression of EGFR protein] (PMID 25866363)
- pterostilbene inhibits the reaction [Tetradecanoylphorbol Acetate results in increased expression of EGFR protein] (PMID 19447859)
- 2-(2-amino-3-methoxyphenyl)-4H-1-benzopyran-4-one inhibits the reaction [Tetradecanoylphorbol Acetate results in increased expression of EGR1 protein] (PMID 20479004)
- EGR1 protein promotes the reaction [PIN1 protein promotes the reaction [Tetradecanoylphorbol Acetate results in increased expression of MAP1LC3B protein]] (PMID 20479004)
- EGR1 protein promotes the reaction [Tetradecanoylphorbol Acetate results in increased expression of MAP1LC3B protein] (PMID 20479004)
- juglone inhibits the reaction [Tetradecanoylphorbol Acetate results in increased expression of EGR1 protein] (PMID 20479004)
- PIN1 protein promotes the reaction [Tetradecanoylphorbol Acetate results in increased expression of EGR1 protein] (PMID 20479004)
- [bathocuproine sulfonate co-treated with pyrrolidine dithiocarbamic acid] inhibits the reaction [[Tetradecanoylphorbol Acetate co-treated with Ionomycin] results in increased expression of EGR2 mRNA] (PMID 15477007)
